A lipid-related gene of Caenorhabditis elegans (LIPID MAPS Proteome Database).

Catalytic Activity: sn-glycerol 3-phosphate + NAD(+) = glycerone phosphate + NADH.
Similarity: Belongs to the NAD-dependent glycerol-3-phosphate dehydrogenase family.
GO function: glycerol-3-phosphate dehydrogenase activity (ISS); glycerol-3-phosphate dehydrogenase [NAD+] activity (IEA); NAD binding (IEA)
GO process: carbohydrate metabolic process (IEA); glycerol-3-phosphate catabolic process (IEA)
GO component: glycerol-3-phosphate dehydrogenase complex (IEA)
Domains: 6-phosphogluconate dehydrogenase, C-terminal-like; Dehydrogenase, multihelical; Glycerol-3-phosphate dehydrogenase, NAD-dependent; Glycerol-3-phosphate dehydrogenase, NAD-dependent, C-terminal; Glycerol-3-phosphate dehydrogenase, NAD-dependent, N-terminal; Glycerol-3-phosphate dehydrogenase, NAD-dependent, eukaryotic; NAD(P)-binding domain

Together, these records describe gpdh-1, Protein GPDH-1 (Caenorhabditis elegans).